Organism: Homo sapiens

Steps in order:

Step 1. Recruitment of TAP to the EJC
Reaction: TAP:p15 + 3'-polyadenylated, capped mRNA complex -> UAP56:ADP + NXF1,2:NXT1::polyadenylated, capped mRNA:CBC:EJC:TREX:SRSF proteins + Pi
Location: nucleoplasm
Catalysed by: 3'-polyadenylated, capped mRNA complex, ATP hydrolysis activity (active unit: DDX39A,B) (EC 3.6.1.3)
The mRNA is transferred from ALYREF of the TREX complex to NXF1 (TAP) of the NXF1:NXT1 export complex (Hautbergue et al. 2008). Interaction between the TREX complex and NXF1 exposes the arginine-rich RNA-binding domain of NXF1 (Viphakone et al. 2012). Methylation of arginine residues on ALYREF also appears to be necessary for dissociation of mRNA from ALYREF during the transfer (Hung et al. 2010). The interaction between ALYREF and NXF1 occurs in the vicinity of nuclear speckles (Teng and Wilson 2013). DDX39B (UAP56) binds (Kota et al. 2008) and hydrolyzes ATP (Taniguchi and Ohno 2008). UAP56 is believed to hydrolyze ATP and UAP56:ADP is believed to dissociate at some point during the transfer of the mRNA to NXF1 (Taniguchi and Ohno 2008, Chang et al. 2013).
Where:
  TAP:p15 = complex of NXT1, NXF1,2
  NXF1,2 = any of NXF1, NXF2
  3'-polyadenylated, capped mRNA complex = complex of SRSF1, SRSF2, CDC40, SRSF5, DHX38, TREX (DDX39B:ATP), U2AF1,U2AF1L4, SRSF6, SRSF4, SRSF3, U2AF2, SRSF9, hSLU7, EJC, Cap Binding Complex (CBC), SRSF11, SRSF7, 3'-polyadenylated, capped pre-mRNA
  TREX (DDX39B:ATP) = complex of SARNP, CHTOP, THO complex, ZC3H11A, POLDIP3, UAP56:ATP, ALYREF, FYTTD1, LUZP4
  THO complex = complex of THOC6, THOC2, THOC3, THOC5, THOC1, THOC7
  UAP56:ATP = complex of DDX39A,B, ATP
  DDX39A,B = any of DDX39A, DDX39B
  ALYREF, FYTTD1, LUZP4 = any of ALYREF, FYTTD1, LUZP4
  U2AF1,U2AF1L4 = any of U2AF1, U2AF1L4
  EJC = complex of Core EJC, ALYREF, RNPS1, UPF3B, SRRM1
  Core EJC = complex of Magoh-Y14 complex, CASC3, EIF4A3(1-411)
  Magoh-Y14 complex = complex of RBM8A, MAGOH,MAGOHB
  MAGOH,MAGOHB = any of magoh, MAGOHB
  Cap Binding Complex (CBC) = complex of NCBP2, NCBP1
  UAP56:ADP = complex of ADP, DDX39A,B
  NXF1,2:NXT1::polyadenylated, capped mRNA:CBC:EJC:TREX:SRSF proteins = complex of TAP:p15, capped mRNA:CBC:EJC:TREX (minus DDX39B)
  capped mRNA:CBC:EJC:TREX (minus DDX39B) = complex of CDC40, SRSF1, SRSF2, SRSF5, DHX38, U2AF1,U2AF1L4, SRSF6, SRSF3, SRSF4, U2AF2, ALYREF:SARNP:THO, SRSF9, hSLU7, EJC, Cap Binding Complex (CBC), SRSF11, SRSF7, 3'-polyadenylated, capped pre-mRNA
  ALYREF:SARNP:THO = complex of SARNP, CHTOP, THO complex, ZC3H11A, POLDIP3, ALYREF, FYTTD1, LUZP4
References, PMID: 22893130, 10228171, 18364396, 23299939, 9660949, 23826332, 10323864, 11739738, 11073998, 10489353, 18411249, 17000901, 20129943
Follows, from another pathway: TREX complex binds spliced, capped mRNA:CBC:EJC cotranscriptionally
Next: step 2

Step 2. Docking of the TAP:EJC Complex with the NPC
Reaction: NXF1,2:NXT1::polyadenylated, capped mRNA:CBC:EJC:TREX:SRSF proteins [nucleoplasm] + Nuclear Pore Complex (NPC) [nuclear envelope] -> NPC:NXF1,2:NXT1:EJC:CBC:mRNA [nucleoplasm] + SRSF1 [nucleoplasm] + SRSF2 [nucleoplasm] + CDC40 [nucleoplasm] + SRSF5 [nucleoplasm] + CHTOP [nucleoplasm] + SARNP [nucleoplasm] + THO complex [nucleoplasm] + DHX38 [nucleoplasm] + U2AF1,U2AF1L4 [nucleoplasm] + SRSF6 [nucleoplasm] + SRSF4 [nucleoplasm] + SRSF3 [nucleoplasm] + U2AF2 [nucleoplasm] + SRSF9 [nucleoplasm] + hSLU7 [nucleoplasm] + SRSF11 [nucleoplasm] + ZC3H11A [nucleoplasm] + SRSF7 [nucleoplasm] + ALYREF, FYTTD1, LUZP4 [nucleoplasm]
Activators (+): Nuclear Pore Complex (NPC) [nuclear envelope]
At the beginning of this reaction, 1 molecule of 'TAP:3'-polyadenylated, capped mRNA complex' is present. At the end of this reaction, 1 molecule of 'SRp55', 1 molecule of 'U2AF 65 kDa subunit', 1 molecule of 'SR9 / SRp30', 1 molecule of 'hTra2', 1 molecule of 'hPrp16', 1 molecule of 'SR 11/ p54', 1 molecule of 'hPrp22', 1 molecule of 'SRp40', 1 molecule of 'hPrp17', 1 molecule of 'SF2/ASF/SFRS1', 1 molecule of 'hSLU7', 1 molecule of 'Export Receptor bound mature mRNA Complex', 1 molecule of 'U2AF 35 kDa subunit', 1 molecule of 'SR2 / SC35', 1 molecule of 'hPrp43', 1 molecule of 'SRp20', 1 molecule of 'SR7/ 9G8 protein', 1 molecule of 'hPrp18', and 1 molecule of 'SR4 / SRp75' are present.
This reaction takes place in the 'nucleoplasm'.
Where:
  Nuclear Pore Complex (NPC) = complex of 16 NUP210, 32 Nup107-160 complex, 32 Nup62 Complex, 32 Nup93 complex, 16 Tpr, 16 POM121, 32 Nup50, 8 Nup153, 8 AAAS(1-546), 8 Nup214, 48 RAE1, 8 NUP98, 16 Nup188, 8 RANBP2, 16 NUPL2 (NUP42), 32 NDC1, 32 Nup88, 16 SEH1L-2
  Nup107-160 complex = complex of Nup107, SEC13, NUP98-5, Nup37, Nup133, SEH1L-1, Nup85, Nup160, Nup43
  Nup62 Complex = complex of Nup62, Nup54, NUP58
  NUP58 = any of NUP58-1, NUP58-2
  Nup93 complex = complex of Nup93, NUP35, Nup205, Nup155
  POM121 = any of POM121, POM121C
  NUP98 = any of NUP98-4, NUP98-3
  NPC:NXF1,2:NXT1:EJC:CBC:mRNA = complex of TAP:p15, EJC, Cap Binding Complex (CBC), Nuclear Pore Complex (NPC), POLDIP3, 3'-polyadenylated, capped pre-mRNA
References, PMID: 10228171, 9660949, 10323864, 11739738, 11756420, 11256625, 10668806, 11579093
Next: step 3

Step 3. Transport of the export-competent mRNP complex through the NPC
Reaction: NPC:NXF1,2:NXT1:EJC:CBC:mRNA [nucleoplasm] -> NPC:NXF1:NXT1:EJC:CBC:mRNA [cytosol]
Activators (+): GLE1 [nucleoplasm] | Nuclear Pore Complex (NPC) [nuclear envelope]
In this reaction, 1 molecule of 'Export Receptor bound mature mRNA Complex' is translocated from nucleoplasm to cytosol.
This reaction takes place in the 'nuclear envelope'.
Where:
  NPC:NXF1:NXT1:EJC:CBC:mRNA = complex of messenger RNA, Cap Binding Complex (CBC), POLDIP3, Nuclear Pore Complex (NPC), EJC, NXF1,2:NXT1
  NXF1,2:NXT1 = complex of NXF1,2, NXT1
References, PMID: 10228171, 9660949, 10323864, 11259411, 16314397, 11739738, 9618489, 11259602, 11579093
Next: step 4

Step 4. Release from the NPC and Disassembly of the mRNP
Reaction: NPC:NXF1:NXT1:EJC:CBC:mRNA [cytosol] -> Nuclear Pore Complex (NPC) [nuclear envelope] + Mature mRNP Complex [cytosol] + NXF1,2:NXT1 [cytosol]
Activators (+): Nuclear Pore Complex (NPC) [nuclear envelope]
At the beginning of this reaction, 1 molecule of and 1 molecule of 'Export Receptor bound mature mRNA Complex' are present. At the end of this reaction, 1 molecule of 'THOC4(Aly/Ref)', 1 molecule of 'Mature mRNP Complex', 1 molecule of 'SRm160', and 1 molecule of 'TAP' are present.
This reaction takes place in the 'cytoplasm'.
Where:
  Mature mRNP Complex = complex of messenger RNA, Cap Binding Complex (CBC), POLDIP3, EJC
References, PMID: 18423201, 12093754
Leads on, in another pathway, to: eIF4F binds to mRNP; ZFP36 (Tristetraproline, TTP) binds AU-rich elements in 3' UTR of target mRNAs; AUF1(hnRNP D0) dimers bind AU-rich element in 3' UTR of mRNA; KSRP binds AU-rich element in 3' UTR of mRNA; IGF2BP2 binds specific RNAs; PAN2-PAN3 complex partially deadenylates mRNA; IGF2BP3 binds specific RNAs; Butyrate Response Factor1 (BRF1) binds AU-rich element in 3' UTR of mRNA; IGF2BP1 binds specific RNAs

Members (74): AAAS, ALYREF, CASC3, CDC40, CHTOP, DDX39A, DDX39B, DHX38, EIF4A3, FYTTD1, GLE1, LUZP4, MAGOH, MAGOHB, NCBP1, NCBP2, NDC1, NUP107, NUP133, NUP153, NUP155, NUP160, NUP188, NUP205, NUP210, NUP214, NUP35, NUP37, NUP42, NUP43, NUP50, NUP54, NUP58, NUP62, NUP85, NUP88, NUP93, NUP98, NXF1, NXF2, NXT1, POLDIP3, POM121, POM121C, RAE1, RANBP2, RBM8A, RNPS1, SARNP, SEC13, SEH1L, SLU7, SRRM1, SRSF1, SRSF11, SRSF2, SRSF3, SRSF4, SRSF5, SRSF6, SRSF7, SRSF9, THOC1, THOC2, THOC3, THOC5, THOC6, THOC7, TPR, U2AF1, U2AF1L4, U2AF2, UPF3B, ZC3H11A

Pathway: Transport of Mature mRNA derived from an Intron-Containing Transcript
Reactome R-HSA-159236; GO: mRNA export from nucleus (GO:0006406)

Part of: Transport of Mature Transcript to Cytoplasm

Transport of mRNA from the nucleus to the cytoplasm, where it is translated into protein, is highly selective and closely coupled to correct RNA processing. This coupling is achieved by the nuclear pore complex, which recognizes and transports only completed mRNAs.